Regulon: DeoR regulon
Species: Lactobacillus fermentum IFO 3956
Database: RegPrecise 3
Biological process: Deoxynucleoside utilization
Effector: Deoxyribose-5-phosphate
Regulator family: SorC
Regulator locus tag: LAF_1739
Regulog: DeoR - Lactobacillaceae
Regulator type: Transcription factor
Regulation mode: repressor
Size: 4 genes in 2 operons
Method: comparative genomics reconstruction; positions are relative to the first gene's start codon

Regulated operons:
Operon deoR
  Site: TTGAATACGCTTTCAT at -88 (score 5.3)
  deoR (LAF_1739): Deoxynucleoside utilization transcriptional regulator DeoR, SorC family
Operon deoC-LAF_1741-rbsK1
  Site: ATGAAAGCGTATTCAA at -37 (score 5.7)
  deoC (LAF_1740): Deoxyribose-phosphate aldolase (EC 4.1.2.4)
  LAF_1741: Conserved hypothetical protein
  rbsK1 (LAF_1742): Ribokinase (EC 2.7.1.15)
